# Gingival fibromatosis with hypertrichosis
KEGG disease H02417
Category: Congenital malformation

Gingival fibromatosis with hypertrichosis is a rare autosomal recessive congenital generalized hypertrichosis terminalis. It is characterized by hair growth that is excessive for the body size and age of an individual and is independent of androgen stimulation. It has been reported that mutations in the cholesterol transporter gene ABCA5 are associated with this disease.

[Genes]
* ABCA5 (ATP binding cassette subfamily A member 5)

[Pathways]
* ABC transporters (hsa02010)

[Classification]
* Human diseases in ICD-11 classification > 20 Developmental anomalies > Multiple developmental anomalies or syndromes > LD27  Syndromes with skin or mucosal anomalies as a major feature

[Cross-references]
* ICD-11: LD27.0Y
* MeSH: C565016
* OMIM: 135400

[References]
* Canun S et al. Hypertrichosis terminalis, gingival hyperplasia, and a characteristic face: a new distinct entity. Am J Med Genet A 116A:278-83 (2003) doi:10.1002/ajmg.a.10883
* DeStefano GM et al. Mutations in the cholesterol transporter gene ABCA5 are associated with excessive hair overgrowth. PLoS Genet 10:e1004333 (2014) doi:10.1371/journal.pgen.1004333
